octan-1-ol + tetradecanoyl-CoA = octyl tetradecanoate + CoA
Rhea reaction RHEA:86651

Participants:
- octan-1-ol: CHEBI:16188; formula C8H18O, charge 0; SMILES CCCCCCCCO
- tetradecanoyl-CoA [myristoyl-CoA(4−)]: CHEBI:57385; formula C35H58N7O17P3S, charge -4; SMILES CCCCCCCCCCCCCC(=O)SCCNC(=O)CCNC(=O)[C@H](O)C(C)(C)COP(=O)([O-])OP(=O)([O-])OC[C@H]1O[C@@H](n2cnc3c(N)ncnc32)[C@H](O)[C@@H]1OP(=O)([O-])[O-]
- octyl tetradecanoate: CHEBI:747032; formula C22H44O2, charge 0
- CoA [coenzyme A(4−)]: CHEBI:57287; formula C21H32N7O16P3S, charge -4; SMILES CC(C)(COP(=O)([O-])OP(=O)([O-])OC[C@H]1O[C@@H](n2cnc3c(N)ncnc32)[C@H](O)[C@@H]1OP(=O)([O-])[O-])[C@@H](O)C(=O)NCCC(=O)NCCS
Status: approved, chemically balanced.
Specific form of: a medium-chain primary fatty alcohol + a fatty acyl-CoA = a medium-chain alcohol wax ester + CoA (RHEA:85935)

Literature: PMID:17323080
